Curated chemical-gene interactions, Comparative Toxicogenomics Database
Organism: Sus scrofa

Effects on cell and tissue processes:
- [deoxynivalenol affects fatty acid metabolic process] which affects the abundance of the compound, in Jejunum, Enterocytes, Cell Line (PMID 37257635)

Compound: hexadecenoic acid (MeSH C093821)
